Feedback regulation of Notch signaling and myogenesis connected by MyoD-Dll1 axis.
Source: Biofactoid, through Pathway Commons. Organism: Homo sapiens.
These relations were computed from reaction records, so a cited paper may support only one of the underlying steps.

Relations between its molecules:
MYOD1 controls expression of DLL1.

Genes (2): DLL1, MYOD1